ZDB-PUB-200221-4 enabled by dnase1l1l Drer
GO-CAM causal activity model. Organism: Danio rerio.
Gene products: dnase1l1l, hsf4

Activities:
1. activity of dnase1l1l [PMID 32061775]
   is causally upstream of or within lens fiber cell differentiation [PMID 32061775]
2. activity of hsf4 [PMID 32061775]
   is causally upstream of or within lens fiber cell differentiation [PMID 32061775]